One subsystem of Casini2022 - genome scale metabolic model (iMTD22IC) of Methanothermobacter thermautotrophicus Delta H (BioModels MODEL2211290001), a genome-scale metabolic model of Methanothermobacter thermautotrophicus str. Delta H: 1 reaction and 2 genes.

1. Aspartate transaminase, EC 2.6.1.1
   L-Glutamate + Oxaloacetate <-> 2-Oxoglutarate + L-Aspartate  (cytosol)
   Genes: ISG35_09085 or ISG35_08115

Genes: ISG35_09085, ISG35_08115

Subsystem: Amino Acids (Asparagine, Glutamine)